Possible Homo sapiens genes, matched automatically to the figure's text: WNT1, WNT3, WNT2, CTNNB1

Caption: Effect of butyrate on the Wnt signaling pathway Butyrate can increase Wnt1/2/3 expression, which bind to their receptor Fzd to activate Wnt signaling pathway. Thus, Fzd activates LRP5/LRP6/Dvl complex, which phosphates GSK-3beta. This reduces beta-catenin degradation, causing accumulation of beta-catenin. When beta-catenin binds to p300 protein, it causes cell proliferation or apoptosis. When beta-catenin binds to CBP, it causes cell proliferation. Abbreviations: CBP, cAMP response-element binding protein binding protein; Dvl, disheveled protein; Fzd, Frizzled; GSK-3beta, glycogen synthase kinase–3 beta; LPR5, low-density lipoprotein receptor- related protein 5; LPR6, low-density lipoprotein receptor-related protein 6; Wnt1/2/3, wingless-related integration.
Paper: Effects of Intestinal Microbial–Elaborated Butyrate on Oncogenic Signaling Pathways. Jiezhong Chen, et al. Nutrients. 2019 May;11(5):1026. PMC6566851, F5
Pathway figure: Effect of butyrate on the Wnt signaling pathway Butyrate can increase Wnt1/2/3 expression, which bind to their receptor Fzd to activate Wnt signaling pathway
